A KEGG ortholog group

## Reactions catalysed
  D-Galactonate <=> 2-Dehydro-3-deoxy-D-galactonate + H2O (R03033)

## Pathways
  Galactose metabolism (map00052)
  Metabolic pathways (map01100)
  Microbial metabolism in diverse environments (map01120)

## Modules
  Galactonate degradation, De Ley-Doudoroff pathway, galactonate => glycerate-3P (M00552)

## Functional classification
  Enzymes > 4. Lyases > 4.2  Carbon-oxygen lyases > 4.2.1  Hydro-lyases > 4.2.1.6  this ortholog

Name of this ortholog: galactonate dehydratase
KEGG ortholog K01684
Symbol: dgoD
EC: 4.2.1.6

## Genes in model organisms
  Escherichia coli K-12 MG1655: dgoD

## Cross-references
  COG: COG4948
  GO: 0008869
